MNXR94920: 3MLDA extracellular transport via diffusion

Reaction: 1-methyl-4-imidazoleacetic acid (MNXM91418) [side 1] = 1-methyl-4-imidazoleacetic acid (MNXM91418) [side 2]
Mass and charge balanced. Transport between compartments.
Compounds:
- 1-methyl-4-imidazoleacetic acid (MNXM91418; chebi:1606), C6H8N2O2, charge 0, SMILES CN1C=NC(CC(=O)O)=C1

The same reaction in each source database:
- BiGG 3MLDAt (3MLDA extracellular transport via diffusion): 3-Methylimidazoleacetic acid [extracellular] = 3-Methylimidazoleacetic acid [cytosol]
- BiGG EX_3mlda_e (3-Methylimidazoleacetic acid exchange): 3-Methylimidazoleacetic acid [model boundary] = 3-Methylimidazoleacetic acid [extracellular]
- VMH 3MLDAt: 3-Methylimidazoleacetic acid [cytosol] => 3-Methylimidazoleacetic acid [extracellular]
